Reaction: (1R,2S)-1-hydroxybutane-1,2,4-tricarboxylate:NAD+ oxidoreductase (decarboxylating)
KEGG reaction R04862

[Equation]
Homoisocitrate + NAD+ <=> Oxaloglutarate + NADH + H+

[Compounds]
NAD+ (C00003, C21H28N7O14P2)
NADH (C00004, C21H29N7O14P2)
H+ (C00080, H)
Oxaloglutarate (C05533, C7H8O7)
Homoisocitrate (C05662, C7H10O7)

[Substrate-product pairs]
NAD+ / NADH (RC00001)
Oxaloglutarate / Homoisocitrate (RC00084)

[Pathways]
2-Oxocarboxylic acid metabolism (map01210)

[Enzymes]
isocitrate---homoisocitrate dehydrogenase (EC 1.1.1.286)
homoisocitrate dehydrogenase (EC 1.1.1.87)

[Orthologs]
homoisocitrate dehydrogenase (LYS12, K05824): budding yeast LYS12
methanogen homoisocitrate dehydrogenase (aksF, K10978)
isocitrate--homoisocitrate dehydrogenase (HICDH, K17753)

[Comment]
the first step of two-step reaction (see R01934, R04862+R01936)
subsequently R01936
